Serine--tRNA ligase, mitochondrial (gene SARS2, UniProt Q9NP81, HMDBP00629, locus 19q13.2); also called SerRS, SerRSmt, Serine--tRNA ligase, Seryl-tRNA(Ser/Sec) synthetase, Seryl-tRNA synthetase

Organism: Homo sapiens
Type: enzyme
EC: 6.1.1.11
Location: Mitochondrion matrix
General function: Involved in nucleotide binding
Specific function: Catalyzes the attachment of serine to tRNA(Ser). Is also able to aminoacylate tRNA(Sec) with serine, to form the misacylated tRNA L-seryl-tRNA(Sec), which will be further converted into selenocysteinyl-tRNA(Sec) (By similarity).
Domains: tRNA-synt_2b (PF00587)

Reactions:
reaction R03662 (experimental data)
reaction R08218 (experimental data)

Associated metabolites:
L-Serine; Adenosine monophosphate; Pyrophosphate; Adenosine triphosphate; Phosphate

Pathways:
Aminoacyl-tRNA biosynthesis (map00970); selenocysteinyl-tRNA(Sec) biosynthesis

Gene Ontology:
Biological process: selenocysteinyl-tRNA(Sec) biosynthetic process; seryl-tRNA aminoacylation
Cellular component: mitochondrial matrix
Component: cell part; intracellular part; cytoplasm
Function: binding; nucleotide binding; catalytic activity; nucleoside binding; purine nucleoside binding; adenyl nucleotide binding; adenyl ribonucleotide binding; atp binding; ligase activity; ligase activity, forming carbon-oxygen bonds; ligase activity, forming aminoacyl-trna and related compounds; aminoacyl-trna ligase activity; serine-trna ligase activity
Molecular function: ATP binding; serine-tRNA ligase activity
Process: metabolic process; biosynthetic process; macromolecule metabolic process; cellular macromolecule metabolic process; rna metabolic process; ncrna metabolic process; trna metabolic process; trna aminoacylation; trna aminoacylation for protein translation; macromolecule biosynthetic process; cellular macromolecule biosynthetic process; translation; seryl-trna aminoacylation

References:
PMID 14702039, PMID 15489334, PMID 19608861, PMID 18083107, PMID 15057824, PMID 10764807